Isopentenyl diphosphate biosynthesis via DXP pathway in Escherichia coli (strain ATCC 8739 / DSM 1576 / NBRC 3972 / NCIMB 8545 / WDCM 00012 / Crooks)

Class: Isoprenoid biosynthesis

Sub-pathway: isopentenyl diphosphate from 1-deoxy-D-xylulose 5-phosphate
Step 2 of 6: 2-C-methyl-D-erythritol 4-phosphate cytidylyltransferase, gene ispD (EcolC_0965), UniProt B1IUT2, EC 2.7.7.60
  2-C-methyl-D-erythritol 4-phosphate + CTP + H(+) = 4-CDP-2-C-methyl-D-erythritol + diphosphate [RHEA:13429]
  Function: Catalyzes the formation of 4-diphosphocytidyl-2-C-methyl-D-erythritol from CTP and 2-C-methyl-D-erythritol 4-phosphate (MEP).
  Evidence for the pathway: by sequence model
Step 3 of 6: 4-diphosphocytidyl-2-C-methyl-D-erythritol kinase, gene ispE (EcolC_2418), UniProt B1IU85, EC 2.7.1.148
  4-CDP-2-C-methyl-D-erythritol + ATP = 4-CDP-2-C-methyl-D-erythritol 2-phosphate + ADP + H(+) [RHEA:18437]
  Function: Catalyzes the phosphorylation of the position 2 hydroxy group of 4-diphosphocytidyl-2C-methyl-D-erythritol.
  Evidence for the pathway: by sequence model
Step 4 of 6: 2-C-methyl-D-erythritol 2,4-cyclodiphosphate synthase, gene ispF (EcolC_0966), UniProt B1IUT3, EC 4.6.1.12
  4-CDP-2-C-methyl-D-erythritol 2-phosphate = 2-C-methyl-D-erythritol 2,4-cyclic diphosphate + CMP [RHEA:23864]
  Cofactors: a divalent metal cation
  Function: Involved in the biosynthesis of isopentenyl diphosphate (IPP) and dimethylallyl diphosphate (DMAPP), two major building blocks of isoprenoid compounds. Catalyzes the conversion of 4-diphosphocytidyl-2-C-methyl-D-erythritol 2-phosphate (CDP-ME2P) to 2-C-methyl-D-erythritol 2,4-cyclodiphosphate (ME-CPP) with a corresponding release of cytidine 5-monophosphate (CMP).
  Evidence for the pathway: by sequence model
Step 5 of 6: 4-hydroxy-3-methylbut-2-en-1-yl diphosphate synthase (flavodoxin), gene ispG (EcolC_1162), UniProt B1IWE6, EC 1.17.7.3
  (2E)-4-hydroxy-3-methylbut-2-enyl diphosphate + oxidized [flavodoxin] + H2O + 2 H(+) = 2-C-methyl-D-erythritol 2,4-cyclic diphosphate + reduced [flavodoxin] [RHEA:43604]
  Cofactors: [4Fe-4S] cluster
  Function: Converts 2C-methyl-D-erythritol 2,4-cyclodiphosphate (ME-2,4cPP) into 1-hydroxy-2-methyl-2-(E)-butenyl 4-diphosphate.
  Evidence for the pathway: by sequence model
Step 6 of 6: 4-hydroxy-3-methylbut-2-enyl diphosphate reductase, gene ispH (EcolC_3626), UniProt B1IRE6, EC 1.17.7.4
  isopentenyl diphosphate + 2 oxidized [2Fe-2S]-[ferredoxin] + H2O = (2E)-4-hydroxy-3-methylbut-2-enyl diphosphate + 2 reduced [2Fe-2S]-[ferredoxin] + 2 H(+) [RHEA:24488]
  dimethylallyl diphosphate + 2 oxidized [2Fe-2S]-[ferredoxin] + H2O = (2E)-4-hydroxy-3-methylbut-2-enyl diphosphate + 2 reduced [2Fe-2S]-[ferredoxin] + 2 H(+) [RHEA:24825]
  Cofactors: [4Fe-4S] cluster
  Function: Catalyzes the conversion of 1-hydroxy-2-methyl-2-(E)-butenyl 4-diphosphate (HMBPP) into a mixture of isopentenyl diphosphate (IPP) and dimethylallyl diphosphate (DMAPP). Acts in the terminal step of the DOXP/MEP pathway for isoprenoid precursor biosynthesis.
  Evidence for the pathway: by sequence model
